IRS2: innate immunity interactions
Curated in InnateDB. Organism: Homo sapiens.

IKBKB physically interacts with IRS2 (physical interaction). anti tag coimmunoprecipitation, kidney cell line, PMID 12351658
IRS2 interacts with ELAVL1 (physical association; IRS2 rna). anti bait coimmunoprecipitation, epithelial cell, cervical cancer cell line, PMID 19322201
IRS2 physically interacts with JAK1 (physical interaction). coimmunoprecipitation, thymocyte, PMID 9233603
IRS2 physically interacts with Socs6 (physical interaction). affinity chromatography technology, kidney cell line, PMID 12052866